A glycan

Properties:
Mass: 986.8
Composition: (Gal)2 (GalA)2 (LRha)2

The glycan described above: (Gal)2 (GalA)2 (LRha)2
KEGG glycan G03042

Cross-references:
CCSD
:
19739
34141
34367
39300
GlyTouCan:
G34173YJ
JCGGDB:
JCGG-STR027024
